SynGO synapse annotation of Rpl27
GO-CAM causal activity model. Organism: Mus musculus.
Rationale: 14/5/2018 Pim rule: NAS_CPLX_2 rationale: Polyribosomes are present in dendritic spines (PMID:12165474, electron microscopy). The ribosome is the central holoenzyme in the process of "translation (GO:0006412)". RL27 is a generally accepted constituent of the ribosome that together with other ribosomal subunits contributes to the intrinsic activity of the ribosomal complex.. No functions of RL27 are known independent from the ribosomal complex. Inference to term "translation (GO:0006412)" occurs_in "postsynapse (GO:0098794:)" is trivial. C_ref CC: PMID:12165474 (dendritic spine head) P_inf CC: SynGO ID #3161 P_inf CC additional: - Bayes et al.(2012), PMID:23071613, TableS1, prep:psd - Collins et al.(2006), PMID:16635246, consensus, prep:psd - Distler et al.(2014), PMID:25211037, Table S1, prep:synapse Complex membership: RL27 protein is a fixed member of the 60S ribosomal subunit complex. - Shown in crystal structure (PMID:28138070, see Fig.1, name: el27) - GO annotations to "structural constituent of ribosome (GO:0003735)" (ISO and IEA). Experimental description: "In-depth protein profiling of the postsynaptic density from mouse hippocampus using data-independent acquisition proteomics."
Gene products: Rpl27

Annotated activities:
1. activity of Rpl27 [PMID 25211037]
   part of: translation at postsynapse [PMID 25211037]